Inflammation, It’s Regulation and Antiphlogistic Effect of the Cyanogenic Glycoside Amygdalin
Inflammation, It’s Regulation and Antiphlogistic Effect of the Cyanogenic Glycoside Amygdalin. Daniela Figurová, et al. Molecules. 2021 Oct;26(19):5972. PMC8512454, F2

Apoptotic effect of amygdalin via multiple cellular signaling pathways. Amygdalin activates p38MAPK, which affects the death stimuli, activates Bax apoptotic proteins, and inhibits Bcl-2 antiapoptotic proteins. Apoptosis-related proteins induce mitochondrial outer membrane permeabilization (MOMP), a decisive event in the process of cytochrome c release. Activation of the release of cytochrome c as a mitochondrial response to proapoptotic stimuli via the mitochondrial or intrinsic apoptotic pathway ultimately leads to the activation of caspases, including caspase-3, which induces apoptosis. Amygdalin induces ROS overproduction, which compromises the oxidative balance and eventually leads to apoptosis. Amygdalin downregulates cyclin-dependent kinase 2 (CDK2) and cyclin A, which induces cell cycle arrest in the G0/G1 phases. Amygdalin also inhibits cell transfer from the G1 to S phase, resulting in the inhibition of cell proliferation and growth. “Activation” is shown by red arrows and ‘inhibition’ shown by black arrows. Taken from Pharmaceuticals with permission of authors [].

Candidate Homo sapiens genes, from OCR of the figure and alias matching: CDK2, BCL2, BAX
